Curated chemical-gene interactions, Comparative Toxicogenomics Database
Organism: Folsomia candida

Effects on cell and tissue processes:
- the compound results in decreased host-mediated regulation of intestinal microbiota composition, in Digestive System (PMID 37499813)

Compound: N-(1,3-dimethylbutyl)-N'-phenyl-p-phenylenediamine quinone (MeSH C000729973)
